Increase plasma Ang II leads to Increased Ang II type 1 receptor (AT1R)
Key event relationship 2435, AOP-Wiki
Upstream event: Increase plasma Ang II
Downstream event: Increased Ang II type 1 receptor (AT1R)

Part of:
- Inhibition of Angiotensin-converting enzyme 2 leading to liver fibrosis (AOP 383)